Pathway figure: Bacterial factors exploit eukaryotic Rho GTPase signaling cascades to promote invasion and proliferation within their host
Paper: Bacterial factors exploit eukaryotic Rho GTPase signaling cascades to promote invasion and proliferation within their host. Michel R Popoff. Small GTPases. 2014;5:e28209. PMC4160336
Automatic matches of the figure's words to Homo sapiens gene names (unchecked): CDC42, RHO, NOD1

Caption: Figure 4. Main effects of manipulation of RhoGTPase signaling by toxigenic and invasive bacteria on pathogen dissemination. Toxigenic bacteria secrete toxins, which upon biochemical RhoGTPase modification alter the actin cytoskeleton and subsequently epithelial and endothelial barriers opening a breach for bacterial dissemination. Invasive bacteria modulate the RhoGTPase signaling mainly by injecting virulence factors which mimic regulatory proteins of the RhoGTPase cycle or by triggering a cell surface receptor mediated pathway which activates RhoGTpases leading to bacterial invasion in epithelial cells or to prevention of phagocytosis by professional phagocytic cells. Activation of RhoGTPase state is sensed by the NOD1 pathway of innate immunity which controls a proinflammatory defense response.
